Compound: Rifabutin
KEGG compound C07235

Properties
* Formula: C46H62N4O11
* Exact mass: 846.4415
* Mol weight: 847.00

Comment
* Same as: D00424

Cross-references
* CAS: 72559-06-9
* PubChem: 9444
* ChEBI: 45367
* KNApSAcK: C00027872
* PDB-CCD: RBT[PDBj]
* J-GLOBAL: J342.306I
